CA3 (Homo sapiens): relations recorded in Recon X
The pairs below are inferred automatically from reactions and complexes. Any citations are for those, not for the pair itself.

CA3 catalyses a step that follows the step catalysed by ABTB2 [PMID 1657986, 7574487, 11101628, 11172051, 11676494, 12054464 and 1 more]; ALDH1L1 [PMID 7574487, 11101628, 11172051, 11676494, 14600151]; AQP8 [PMID 7574487, 11101628, 11172051, 11676494, 14600151, 15749715]; CAT [PMID 1657986, 7574487, 11101628, 11172051, 11676494, 12054464 and 1 more]; ITPA [PMID 7574487, 10727395, 11101628, 11172051, 11676494, 14600151]; RRM1 [PMID 7574487, 11101628, 11172051, 11676494, 14600151, 14722772]; RRM2 [PMID 7574487, 11101628, 11172051, 11676494, 14600151, 14722772]; RRM2B [PMID 7574487, 11101628, 11172051, 11676494, 14600151, 14722772]; SLC11A2 [PMID 7574487, 11076394, 11076396, 11101628, 11172051, 11676494 and 2 more]; SLC13A3 [PMID 7574487, 11076394, 11076396, 11101628, 11172051, 11676494 and 2 more]; SLC4A1 [PMID 7574487, 11101628, 11172051, 11302728, 11676494, 12027221 and 2 more]; SLC4A10 [PMID 120192, 234739, 1554744, 2169869, 3080418, 4994926 and 21 more]; SLC4A2 [PMID 7574487, 11101628, 11172051, 11302728, 11676494, 12027221 and 2 more]; SLC4A7 [PMID 7574487, 10993873, 11101628, 11172051, 11676494, 11875267 and 2 more]; SLC4A8 [PMID 120192, 234739, 1554744, 2169869, 3080418, 4994926 and 22 more]; SLC4A9 [PMID 7574487, 11101628, 11172051, 11302728, 11676494, 12027221 and 2 more]; SLC5A1 [PMID 2490366, 7574487, 8063771, 11024018, 11034615, 11101628 and 4 more]; SLC7A9 [PMID 7574487, 11076394, 11076396, 11101628, 11172051, 11676494 and 2 more]; SLCO1A2 [PMID 7574487, 8787677, 9007731, 9334206, 11101628, 11172051 and 3 more]; SLCO1B1 [PMID 7574487, 9007731, 9334206, 10358072, 11101628, 11172051 and 3 more]; SLCO1C1 [PMID 7574487, 9007731, 9334206, 11101628, 11172051, 11676494 and 2 more]; SLCO2A1 [PMID 7574487, 8787677, 9334206, 11101628, 11172051, 11676494 and 2 more]; SLCO2B1 [PMID 7574487, 9007731, 9334206, 11101628, 11172051, 11676494 and 2 more]; SLCO3A1 [PMID 7574487, 8787677, 9007731, 9334206, 11101628, 11172051 and 3 more]; SLCO4A1 [PMID 7574487, 8787677, 9007731, 9334206, 11101628, 11172051 and 3 more].
CA3 catalyses a step that precedes the step catalysed by ACACA [PMID 7574487, 11101628, 11172051, 11676494, 14600151]; ACACB [PMID 7574487, 11101628, 11172051, 11676494, 14600151]; AQP8 [PMID 120192, 234739, 1373524, 1510932, 1554744, 2169869 and 79 more]; ATP6V0A1 [PMID 120192, 234739, 1554744, 2169869, 3080418, 4994926 and 21 more]; ATP6V0A2 [PMID 120192, 234739, 1554744, 2169869, 3080418, 4994926 and 21 more]; ATP6V0A4 [PMID 120192, 234739, 1554744, 2169869, 3080418, 4994926 and 21 more]; ATP6V0B [PMID 120192, 234739, 1554744, 2169869, 3080418, 4994926 and 21 more]; ATP6V0C [PMID 120192, 234739, 1554744, 2169869, 3080418, 4994926 and 21 more]; ATP6V0D1 [PMID 120192, 234739, 1554744, 2169869, 3080418, 4994926 and 21 more]; ATP6V0D2 [PMID 120192, 234739, 1554744, 2169869, 3080418, 4994926 and 21 more]; ATP6V0E1 [PMID 120192, 234739, 1554744, 2169869, 3080418, 4994926 and 21 more]; ATP6V1A [PMID 120192, 234739, 1554744, 2169869, 3080418, 4994926 and 21 more]; ATP6V1B1 [PMID 120192, 234739, 1554744, 2169869, 3080418, 4994926 and 21 more]; ATP6V1B2 [PMID 120192, 234739, 1554744, 2169869, 3080418, 4994926 and 21 more]; ATP6V1C1 [PMID 120192, 234739, 1554744, 2169869, 3080418, 4994926 and 21 more]; ATP6V1C2 [PMID 120192, 234739, 1554744, 2169869, 3080418, 4994926 and 21 more]; ATP6V1D [PMID 120192, 234739, 1554744, 2169869, 3080418, 4994926 and 21 more]; ATP6V1E1 [PMID 120192, 234739, 1554744, 2169869, 3080418, 4994926 and 21 more]; ATP6V1E2 [PMID 120192, 234739, 1554744, 2169869, 3080418, 4994926 and 21 more]; ATP6V1F [PMID 120192, 234739, 1554744, 2169869, 3080418, 4994926 and 21 more]; ATP6V1G1 [PMID 120192, 234739, 1554744, 2169869, 3080418, 4994926 and 21 more]; ATP6V1G2 [PMID 120192, 234739, 1554744, 2169869, 3080418, 4994926 and 21 more]; ATP6V1G3 [PMID 120192, 234739, 1554744, 2169869, 3080418, 4994926 and 21 more]; ATP6V1H [PMID 120192, 234739, 1554744, 2169869, 3080418, 4994926 and 21 more]; CAD [PMID 7574487, 11101628, 11172051, 11676494, 14600151].
CA3 catalyses a step that precedes the step catalysed by GNE [PMID 4310599, 7574487, 11101628, 11172051, 11278832, 11676494 and 1 more]; ITPA [PMID 7574487, 10727395, 11101628, 11172051, 11676494, 14600151]; SLC11A2 [PMID 7574487, 11076394, 11076396, 11101628, 11172051, 11676494 and 2 more]; SLC13A3 [PMID 7574487, 11076394, 11076396, 11101628, 11172051, 11676494 and 2 more]; SLC26A1 [PMID 7574487, 11101628, 11172051, 11676494, 12759755, 14600151]; SLC26A11 [PMID 7574487, 11101628, 11172051, 11676494, 12759755, 14600151]; SLC26A2 [PMID 7574487, 11101628, 11172051, 11676494, 12759755, 14600151]; SLC26A3 [PMID 7574487, 11101628, 11172051, 11676494, 12759755, 14600151]; SLC26A7 [PMID 7574487, 11101628, 11172051, 11676494, 12759755, 14600151]; SLC26A9 [PMID 7574487, 11101628, 11172051, 11676494, 12759755, 14600151]; SLC4A1 [PMID 7574487, 11101628, 11172051, 11302728, 11676494, 12027221 and 2 more]; SLC4A10 [PMID 7574487, 11101628, 11172051, 11676494, 14600151, 14722772]; SLC4A2 [PMID 7574487, 11101628, 11172051, 11302728, 11676494, 12027221 and 2 more]; SLC4A7 [PMID 7574487, 10993873, 11101628, 11172051, 11676494, 11875267 and 2 more]; SLC4A8 [PMID 7574487, 11101628, 11172051, 11676494, 14600151, 14722772]; SLC4A9 [PMID 7574487, 11101628, 11172051, 11302728, 11676494, 12027221 and 2 more]; SLC5A1 [PMID 2490366, 7574487, 8063771, 11024018, 11034615, 11101628 and 4 more]; SLC7A9 [PMID 7574487, 11076394, 11076396, 11101628, 11172051, 11676494 and 2 more]; SLCO1A2 [PMID 7574487, 8787677, 9007731, 9334206, 11101628, 11172051 and 3 more]; SLCO1B1 [PMID 7574487, 9007731, 9334206, 10358072, 11101628, 11172051 and 3 more]; SLCO1C1 [PMID 7574487, 9007731, 9334206, 11101628, 11172051, 11676494 and 2 more]; SLCO2A1 [PMID 7574487, 8787677, 9334206, 11101628, 11172051, 11676494 and 2 more]; SLCO2B1 [PMID 7574487, 9007731, 9334206, 11101628, 11172051, 11676494 and 2 more]; SLCO3A1 [PMID 7574487, 8787677, 9007731, 9334206, 11101628, 11172051 and 3 more]; SLCO4A1 [PMID 7574487, 8787677, 9007731, 9334206, 11101628, 11172051 and 3 more].
CA3 catalyses a step that precedes the step catalysed by TCIRG1 [PMID 120192, 234739, 1554744, 2169869, 3080418, 4994926 and 21 more].
CA3 controls consumption of carbon dioxide [PMID 7574487, 11101628, 11172051, 11676494, 14600151]; hydrogencarbonate [PMID 120192, 234739, 1554744, 2169869, 3080418, 4994926 and 18 more]; water [PMID 7574487, 11101628, 11172051, 11676494, 14600151].
CA3 controls production of carbon dioxide [PMID 120192, 234739, 1554744, 2169869, 3080418, 4994926 and 18 more]; hydrogencarbonate [PMID 7574487, 11101628, 11172051, 11676494, 14600151]; water [PMID 120192, 234739, 1554744, 2169869, 3080418, 4994926 and 18 more].
CA3 controls transport of the chemical decanoate [PMID 16858612].